Organism: Homo sapiens

Receptors in cell-cell communication lists:
KLRG1 (Killer cell lectin-like receptor subfamily G member 1): listed by CellChatDB (via LIANA), CellChatDB v2, CellPhoneDB (via LIANA), CellPhoneDB v5, CellTalkDB, Cellinker (via LIANA), ConnectomeDB2025, EMBRACE (via LIANA), ICELLNET (via LIANA), ICELLNET v2, LIANA consensus, LRdb, NicheNet v1, NicheNet v2, OmniPath ligrecextra, Ramilowski 2015, connectomeDB2020, iTALK; [this ligand] signalling; cell-cell contact; Adhesion by Cadherin; ligand-receptor; Cell adhesion; plasma membrane ligand; putative; predicted; PMID 19604491, 16904340, 32196115, 32103204, 16461340
EGFR (Epidermal growth factor receptor): listed by Baccin 2019 (via LIANA), CellTalkDB, Cellinker (via LIANA), EMBRACE (via LIANA), LIANA consensus, LRdb, NicheNet v1, NicheNet v2, OmniPath ligrecextra, Ramilowski 2015, connectomeDB2020, iTALK; plasma membrane ligand; literature supported; predicted; PMID 10969083, 25241761, 14681060, 17548604, 25468996, 24658140, 25402006, 31980649, 24189400
ITGAE (Integrin alpha-E): listed by CellTalkDB, ConnectomeDB2025, EMBRACE (via LIANA), HPMR (via LIANA), LRdb, NicheNet v1, NicheNet v2, OmniPath ligrecextra, Ramilowski 2015, Raredon 2019, connectomeDB2020, iTALK; plasma membrane ligand; literature supported; stimulation; Cell-cell adhesion; PMID 7969453, 12434297, 9233649, 9425167
PTPRM (Receptor-type tyrosine-protein phosphatase mu): listed by Baccin 2019 (via LIANA), CellTalkDB, Cellinker (via LIANA), EMBRACE (via LIANA), LIANA consensus, LRdb, NicheNet v1, NicheNet v2, OmniPath ligrecextra, Ramilowski 2015, connectomeDB2020, iTALK; plasma membrane ligand; literature supported; predicted; PMID 9531566, 7642713, 15588985
ITGB7 (Integrin beta-7): listed by CellTalkDB, ConnectomeDB2025, EMBRACE (via LIANA), HPMR (via LIANA), LRdb, NicheNet v1, NicheNet v2, OmniPath ligrecextra, Ramilowski 2015, connectomeDB2020, iTALK; plasma membrane ligand; literature supported; stimulation; PMID 7969453, 10837471, 9425167
PTPRF (Receptor-type tyrosine-protein phosphatase F): listed by Baccin 2019 (via LIANA), CellTalkDB, Cellinker (via LIANA), EMBRACE (via LIANA), LIANA consensus, LRdb, NicheNet v1, NicheNet v2, OmniPath ligrecextra, Ramilowski 2015, iTALK; literature supported; predicted; PMID 12095414, 10187801
IGF1R (Insulin-like growth factor 1 receptor): listed by Baccin 2019 (via LIANA), CellTalkDB, EMBRACE (via LIANA), LIANA consensus, LRdb, NicheNet v2, OmniPath ligrecextra, Ramilowski 2015, connectomeDB2020, iTALK; plasma membrane ligand; literature supported; PMID 22479204
CDH2 (Cadherin-2): listed by CellTalkDB, EMBRACE (via LIANA), LIANA consensus, LRdb, NicheNet v1, OmniPath ligrecextra, Ramilowski 2015, iTALK; putative; predicted; PMID 32196115
LRP5 (Low-density lipoprotein receptor-related protein 5): listed by CellTalkDB, EMBRACE (via LIANA), LIANA consensus, LRdb, OmniPath ligrecextra, Ramilowski 2015, iTALK; putative; PMID 32196115
ERBB3 (Receptor tyrosine-protein kinase erbB-3): listed by CellTalkDB, EMBRACE (via LIANA), LRdb, OmniPath ligrecextra, Ramilowski 2015, iTALK; putative; PMID 32196115
ITGAE+ITGB7: listed by Baccin 2019 (via LIANA), CellChatDB (via LIANA), CellChatDB v2, CellPhoneDB (via LIANA), Cellinker (via LIANA), LIANA consensus; [this ligand] signalling; cell-cell contact; PMID 9425167
ITGA2+ITGB1: listed by Baccin 2019 (via LIANA), CellChatDB (via LIANA), CellChatDB v2, CellPhoneDB (via LIANA), LIANA consensus; [this ligand] signalling; cell-cell contact; PMID 12392763
[this ligand] (Cadherin-1): listed by CellChatDB v2, ConnectomeDB2025, NicheNet v1, NicheNet v2; CDH signalling; cell-cell contact; KEGG: hsa04514; PMID 17392517
FGFR1 (Fibroblast growth factor receptor 1): listed by ConnectomeDB2025, NicheNet v1; inferred from the human pair; predicted; PMID 26420260
ITGB1+ITGA2: listed by CellPhoneDB v5, ICELLNET v2; Adhesion by Cadherin; adhesion-adhesion; Cell adhesion; PMID 12392763
ITGB7+ITGAE: listed by CellPhoneDB v5, ICELLNET v2; Adhesion by Cadherin; adhesion-adhesion; Cell adhesion; PMID 9425167
BOC (Brother of CDO): listed by NicheNet v1; predicted
CDH10 (Cadherin-10): listed by NicheNet v1; predicted
CDH3 (Cadherin-3): listed by NicheNet v1; predicted
CDON (Cell adhesion molecule-related/down-regulated by oncogenes): listed by NicheNet v1; predicted
CFTR (Cystic fibrosis transmembrane conductance regulator): listed by NicheNet v1; predicted
DDR1 (Epithelial discoidin domain-containing receptor 1): listed by NicheNet v1; predicted
DDR2 (Discoidin domain-containing receptor 2): listed by NicheNet v1; predicted
ERBB2 (Receptor tyrosine-protein kinase erbB-2): listed by NicheNet v1; predicted
ITGA1+ITGB1: listed by Cellinker (via LIANA)
ITGA2 (Integrin alpha-2): listed by ConnectomeDB2025; PMID 12392763
ITGB1 (Integrin beta-1): listed by ConnectomeDB2025; PMID 12392763
KDR (Vascular endothelial growth factor receptor 2): listed by NicheNet v1; predicted
KRT1 (Keratin, type II cytoskeletal 1): listed by NicheNet v1; predicted
LRP6 (Low-density lipoprotein receptor-related protein 6): listed by NicheNet v1; predicted
MET (Hepatocyte growth factor receptor): listed by NicheNet v1; predicted
NCSTN (Nicastrin): listed by NicheNet v1; predicted
PKD1 (Polycystin-1): listed by NicheNet v1; predicted
PTPRJ (Receptor-type tyrosine-protein phosphatase eta): listed by ConnectomeDB2025; PMID 28926625
PVR (Poliovirus receptor): listed by NicheNet v1; predicted
RACK1 (Small ribosomal subunit protein RACK1): listed by NicheNet v1; predicted
SLC1A5 (Neutral amino acid transporter B(0)): listed by NicheNet v1; predicted
TRPV1 (Transient receptor potential cation channel subfamily V member 1): listed by NicheNet v1; predicted
TRPV4 (Transient receptor potential cation channel subfamily V member 4): listed by NicheNet v1; predicted

Ligand: CDH1
Protein name: Cadherin-1